# Cep290-Iqcb1 complex

Organism: Mus musculus
Source: CORUM
Cell line: IMCD3 cells
Purification: coimmunoprecipitation
Reference: PMID 21565611

Subunits (2):
- Iqcb1 (IQ calmodulin-binding motif containing 1): IQ calmodulin-binding motif-containing protein 1
- Cep290 (centrosomal protein 290): Centrosomal protein of 290 kDa

Synonyms: Nphp6-Nphp5 complex
Functions: centrosome
